Organism: Homo sapiens
Category: Metabolic

## Proteins
Cytochrome P450 3A4 (CYP3A4, P08684)

## Compounds and other labels in the diagram
Clofazimine; Liver

## Description
Metabolites of Clofazimine are predicted with biotransformer.

## References
PMID 35536252

Pathway: Clofazimine Predicted Metabolism Pathway new (PW176008)